MAPK pathway alterations in melanoma
Melanocytic nevi and melanoma: unraveling a complex relationship. WE Damsky, et al. Oncogene. ;36(42):5771-5792. PMC5930388, F2

MAPK pathway alterations in melanoma. RAS (usually NRAS-activating mutation), BRAF-activating mutations and NF1-inactivating mutations are common drivers of constitutive MAPK pathway activation in melanoma. Activation of the MAPK pathway in isolation provides a strong proliferative signal, but ultimately negative feedback loops result in growth arrest. *Small proportion of HRAS, KRAS mutations. **KIT, GNAQ and GNA11 mutations. Mutation data from The Cancer Genome Atlas.
